Fatty acid methyl ester (cpd02149) in ModelSEED biochemistry

formula C2H3O2R, charge 0, mass 60.0; SMILES *C(=O)OC

Synonyms: FAME; Fatty-acid-methyl-esters; a fatty acid methyl ester; a fatty acid-methyl ester; a methyl ester; fatty acid methyl esters

KEGG C03395; MetaCyc Fatty-acid-methyl-esters, Methyl-esters; ChEBI 4986

Formed in:
- S-Adenosyl-L-methionine + Carboxylic acid <=> S-Adenosyl-homocysteine + H+ + Fatty acid methyl ester (rxn00982, EC 2.1.1.15)
- S-Adenosyl-L-methionine + Fatty acid <=> S-Adenosyl-homocysteine + H+ + Fatty acid methyl ester (rxn39291)
- S-Adenosyl-L-methionine + Fatty-Acids <=> S-Adenosyl-homocysteine + H+ + Fatty acid methyl ester (rxn45464, EC 2.1.1.15)